Organism: not recorded
EC: 6.3.2.3
Copies in the complex: 2

## Reactions catalysed
Adenosine triphosphate + γ-Glutamylcysteine + Glycine => Adenosine diphosphate + Phosphoric acid + Glutathione
γ-Glutamylcysteine + Adenosine triphosphate + Glycine => Glutathione + Adenosine diphosphate + Phosphate

Enzyme or complex: Glutathione synthetase (Gss2, UniProt Q8IQZ2)